MNXR203451: reaction in the MetaNetX namespace

Reaction: Cbl (MNXM1104756) + H(+) (MNXM1) + 2-methyl-L-tryptophan (MNXM733783) = Methylcobalamin (MNXM727391) + L-tryptophan (MNXM741553)
Mass and charge balanced.
Compounds:
- Cbl (MNXM1104756; seedM:cpd00635), C62H87CoN13O14P, charge -2, SMILES CC1=C(C)C=C2C(=C1)N1C=[N+]2[C@H]2O[C@H](CO)[C@@H](OP(=O)([O-])O[C@H](C)CNC(=O)CC[C@@]3(C)C4=C(C)C5=[N+]6C(=CC7=C(CCC(N)=O)[C@](C)(CC(N)=O)C8=C(C)C9=[N+]%10[C@@](C)([C@@H]([C@@H]3CC(N)=O)N4[Co-4]16%10N78)[C@@](C)(CC(N)=O)[C@@H]9CCC(N)=O)C(C)(C)[C@@H]5CCC(N)=O)[C@H]2O
- H(+) (MNXM1; mnx:PROTON), H, charge 1, SMILES [H+]
- 2-methyl-L-tryptophan (MNXM733783; chebi:85908), C12H14N2O2, charge 0, SMILES CC1=C(C[C@H]([NH3+])C(=O)[O-])C2=C(C=CC=C2)N1
- Methylcobalamin (MNXM727391; seedM:cpd12878), C63H90CoN13O14P, charge -1, SMILES CC1=C(C)C=C2C(=C1)N1C=[N+]2[C@H]2O[C@H](CO)[C@@H](OP(=O)([O-])O[C@H](C)CNC(=O)CC[C@@]3(C)C4=C(C)C5=[N+]6C(=CC7=C(CCC(N)=O)[C@](C)(CC(N)=O)C8=C(C)C9=[N+]%10[C@@](C)([C@@H]([C@@H]3CC(N)=O)N4[Co-3]16%10(C)N78)[C@@](C)(CC(N)=O)[C@@H]9CCC(N)=O)C(C)(C)[C@@H]5CCC(N)=O)[C@H]2O
- L-tryptophan (MNXM741553; chebi:57912), C11H12N2O2, charge 0, SMILES [NH3+][C@@H](CC1=CNC2=C1C=CC=C2)C(=O)[O-]

The same reaction in each source database:
- Rhea 81875: methylcob(III)alamin + L-tryptophan = 2-methyl-L-tryptophan + cob(I)alamin + H(+)
